Target: chitinase 1
Class: enzyme
Family: Chitinases
Genes: human CHIT1; mouse Chit1; rat Chit1

Ligands:
GLPG4716 (inhibitor, inhibition; pIC50 7.6; human; PMID 33078933)
GLPG4716 (inhibitor, inhibition; pIC50 7.6; mouse; PMID 33078933)